Organism: Streptococcus pyogenes serotype M6 (strain ATCC BAA-946 / MGAS10394)

Sub-pathway: sn-glycerol 3-phosphate from glycerol
Step 1 of 1: Glycerol kinase, gene glpK (M6_Spy1429), UniProt Q5XAJ9, EC 2.7.1.30
  glycerol + ATP = sn-glycerol 3-phosphate + ADP + H(+) [RHEA:21644]
  Regulation: Activated by phosphorylation and inhibited by fructose 1,6-bisphosphate (FBP).
  Evidence for the pathway: by sequence model

Pathway: glycerol degradation via glycerol kinase pathway (polyol metabolism) in Streptococcus pyogenes serotype M6 (strain ATCC BAA-946 / MGAS10394).
